MNXR182709: RXN-5108

Reaction: diphosphate + terpinolene = (2E)-geranyl phosphate
Not balanced or not checked.
Compounds:
- diphosphate (MNXM11; chebi:33019), HO7P2, charge -3, SMILES [H]OP(=O)([O-])OP(=O)([O-])[O-]
- terpinolene (MNXM4839; chebi:9457), C10H16, charge 0, SMILES CC1=CCC(=C(C)C)CC1
- (2E)-geranyl phosphate (MNXM731876; chebi:88107), C10H17O4P, charge -2, SMILES CC(C)=CCC/C(C)=C/COP(=O)([O-])[O-]

The same reaction in each source database:
- ModelSEED rxn39100 (RXN-5108; reac_805): (E)-geranyl phosphate = PPi + Terpinolene
